Dual roles of Dg as an ECM receptor for the dystrophin glycoprotein complex and a mechanotransducing receptor for Hippo signaling
Profiling of the muscle-specific dystroglycan interactome reveals the role of Hippo signaling in muscular dystrophy and age-dependent muscle atrophy. Andriy S. Yatsenko, et al. BMC Med. 2020;18:8. PMC6971923, Fig. 7

Dual roles of Dg as an ECM receptor for the dystrophin glycoprotein complex and a mechanotransducing receptor for Hippo signaling. Drawing of the DGC and the Hippo pathway association in the muscle cell. The DGC is positioned at the sarcolemma. The extracellular part of the transmembrane protein Dg binds the ECM protein LamininA, and Dg’s intracellular region interacts with the Hippo kinase signaling pathway components, Kbr and Yki. Kbr is a positive regulator of the Hippo kinase signaling that through the cascade of phosphorylation reactions results in phosphorylation of the transcriptional co-activator Yki. Phosphorylated Yki does not translocate to the nucleus to regulate gene expression but remains in the cytoplasm, where it is subjected to degradation or alternatively, it can be bound to Dg. Dg promotes Hippo signaling via association with Kbr and can interact with the Hippo transcriptional co-activator Yki. Hypothetically, Yki-Dg interaction can protect cytoplasmic phosphorylated Yki from degradation and contribute to the Yki pool for quick response to mechanical stress or Dg can sequester non-phosphorylated Yki preventing it from entering the nucleus for gene expression regulation. In adult Drosophila muscles, Hippo signaling is required to control muscle integrity and size, during development and upon aging. Our data show that Dg genetically interacts with Kbr and Yki to maintain muscle integrity during aging. Our results suggest that muscle Dg is a Hippo signaling receptor that transmits mechanical stress from the ECM to the cytosolic signaling regulating gene expression. However, it is not clear whether in adult muscles Dg-Laminin interactions influence Hippo signaling, whether Dg-Kbr/Yki and Dg-Dys complexes are related and if they rely on the interactions thought the same PPxY motifs on Dg’s C-terminus, whether Dg interacts with phosphorylated or non-phosphorylated Yki, and which genes are regulated by the Dg-Hippo pathway in adult muscles

Possible Drosophila melanogaster genes, matched automatically to the figure's text: kibra, Dys, Mer, mst, sav, mats, tf
